Pathway figure: Schematic overview of steroidogenesis
Paper: Modified-Release and Conventional Glucocorticoids and Diurnal Androgen Excretion in Congenital Adrenal Hyperplasia. Christopher M. Jones, et al. J Clin Endocrinol Metab. 2017 Jun 1;102(6):1797-1806. PMC5470768, F1

Caption: Schematic overview of steroidogenesis. The graph depicts steroidogenesis, including the classic androgen synthesis pathway (shaded in dark gray) and the 2 alternative androgen synthesis pathways (shaded in light gray; top, 11-oxygenated 19-carbon steroids; bottom, alternative pathway to DHT). 3α,5α-17HP is labeled by its alternative full name, 17-OH-allopregnanolone.
